Pathway figure: The TGFB signaling pathway
Paper: The regulation of TGF-β/SMAD signaling by protein deubiquitination. Juan Zhang, et al. Protein Cell. 2014 Jul;5(7):503-517. PMC4085288, Figure 1
Possible Homo sapiens genes, matched automatically to the figure's text: TGFBR2, PIK3R5, TGFB2, NR2C2, TGFBR1, MAPK14, MAPK11, TGFB3, MAPK12, MAPK8, PIK3R6, PIK3CA, MAPK10, MAPK13, MAPK1, MAPK3, TGFB1, PIK3R4, RHOD, PIK3R3, PIK3CG, SMAD4, MAPK9, PIK3CD, PIK3CB

Caption: A schematic representation of the TGF-β signaling pathway. Upon ligand binding, the TGF-β type II receptor (TβRII) recruits and phosphorylates the type I receptor (TβRI) in the cell membrane, and then the activated type II-I heteromeric receptor complex can induce phosphorylation of R-SMADs. Activated R-SMADs can recruit Co-SMAD (SMAD4) for binding. The R-SMAD/Co-SMAD complexes translocate and accumulate in the nucleus and then initiate the expression of the target transcription factors with the help of other co-factors. TGF-β can in addition promote other intracellular (non-SMAD) signaling pathways, such as mitogen activated protein kinases (MAPKs) pathways, the phosphoinositide 3-kinase (PI3K)/AKT pathway, the nuclear factor κB (NF-κB) pathway, and the Rho-like GTPase pathway
